NAD biosynthesis from 2-amino-3-carboxymuconate semialdehyde
Source: HumanCyc, through Pathway Commons. Organism: Homo sapiens.
Genes (5): NADSYN1, NMNAT1, NMNAT2, NMNAT3, QPRT
Small molecules (8): 5-O-phosphonato-alpha-D-ribofuranosyl diphosphate(5-); L-glutamate(1-); L-glutamine zwitterion; adenosine 5'-monophosphate(2-); cis,cis-2-amino-3-(3-oxoprop-1-enyl)but-2-enedioate; deamido-NAD(2-); nicotinate D-ribonucleotide(2-); quinolinate(2-)
The pairs below are inferred automatically from reactions and complexes. Any citations are for those, not for the pair itself.

Network:
NMNAT1 catalyses a step that precedes the step catalysed by NADSYN1 [PMID 11027696, 12547821].
NMNAT2 catalyses a step that precedes the step catalysed by NADSYN1 [PMID 12359228, 12547821, 12574164, 14516279, 16118205, 17402747].
NMNAT3 catalyses a step that precedes the step catalysed by NADSYN1 [PMID 12547821, 12574164, 14516279, 17402747].
QPRT catalyses a step that precedes the step catalysed by NMNAT1 [PMID 11027696, 17868694]; NMNAT2 [PMID 9473669, 12359228, 14516279, 16118205, 17402747, 17868694]; NMNAT3 [PMID 17402747, 17868694].
Each of quinolinate(2-), 5-O-phosphonato-alpha-D-ribofuranosyl diphosphate(5-) is consumed under control of QPRT [PMID 9473669, 17868694].
nicotinate D-ribonucleotide(2-) is consumed under control of NMNAT1 [PMID 11027696, 12574164]; NMNAT2 [PMID 12359228, 12574164, 14516279]; NMNAT3 [PMID 12574164, 14516279, 17402747].
Each of L-glutamine zwitterion, deamido-NAD(2-) is consumed under control of NADSYN1 [PMID 12547821].
quinolinate(2-) is used to produce nicotinate D-ribonucleotide(2-).
nicotinate D-ribonucleotide(2-) is used to produce deamido-NAD(2-).
5-O-phosphonato-alpha-D-ribofuranosyl diphosphate(5-) is used to produce nicotinate D-ribonucleotide(2-) [PMID 17604275].
L-glutamine zwitterion is used to produce L-glutamate(1-) [PMID 762062, 1460020, 2564390, 3214421, 4348202, 4684686 and 16 more]; adenosine 5'-monophosphate(2-) [PMID 2564390, 7706277, 8078941, 8089153, 12547821, 23816837].
deamido-NAD(2-) is used to produce L-glutamate(1-), adenosine 5'-monophosphate(2-).
cis,cis-2-amino-3-(3-oxoprop-1-enyl)but-2-enedioate is used to produce quinolinate(2-) [PMID 12140278].
NADSYN1 controls production of L-glutamate(1-), adenosine 5'-monophosphate(2-) [PMID 12547821].
NMNAT1 controls production of deamido-NAD(2-) [PMID 11027696].
NMNAT2 controls production of deamido-NAD(2-) [PMID 12359228].
NMNAT3 controls production of deamido-NAD(2-) [PMID 17402747].
QPRT controls production of nicotinate D-ribonucleotide(2-) [PMID 17868694].
quinolinate(2-) reacts with 5-O-phosphonato-alpha-D-ribofuranosyl diphosphate(5-) [PMID 9473669].
L-glutamine zwitterion reacts with deamido-NAD(2-).